Automatic matches of the figure's words to Homo sapiens gene names (unchecked): DIO1, DIDO1, TPT1, H3P1, WDTC1, ATP8A2

Caption: Pathway of 1,2-propanediol degradation. Under fermentative conditions, the pathway of 1,2-propanediol degradation provides a source of ATP and reducing power (NADH) but no source of cell carbon. Under aerobic conditions or during anaerobic respiration with tetrathionate, propionyl-CoA feeds into the methyl citrate pathway to provide additional ATP as well as biosynthetic building blocks.
Paper: Diverse Bacterial Microcompartment Organelles. Chiranjit Chowdhury, et al. Microbiol Mol Biol Rev. 2014 Sep;78(3):438-468. PMC4187681, F3
Pathway figure: Pathway of 1,2-propanediol degradation
